Reaction: papaverine + H(+) + 2 H2O2 = (S)-tetrahydropapaverine + 2 O2
Mass and charge balanced.
Compounds:
- papaverine (MNXM12584; chebi:28241), C20H21NO4, charge 0, SMILES COC1=C(OC)C=C(CC2=NC=CC3=CC(OC)=C(OC)C=C32)C=C1
- H(+) (MNXM1; mnx:PROTON), H, charge 1, SMILES [H+]
- H2O2 (MNXM732620; chebi:16240), H2O2, charge 0, SMILES [H]OO[H]
- (S)-tetrahydropapaverine (MNXM147341; chebi:195219), C20H26NO4, charge 1, SMILES COC1=CC2=C(C=C1OC)[C@H](CC1=CC(OC)=C(OC)C=C1)[NH2+]CC2
- O2 (MNXM735438; chebi:15379), O2, charge 0, SMILES O=O

The same reaction in each source database:
- KEGG: (S)-Tetrahydropapaverine + 2 Oxygen <=> Papaverine + 2 Hydrogen peroxide

Names: (S)-tetrahydropapaverine:oxygen oxidoreductase; tetrahydroberberine oxidase
EC numbers: 1.3.3.8 (tetrahydroberberine oxidase)
Source identifiers: KEGG R11748
MetaNetX MNXR163465
